FUBP3: innate immunity interactions
Curated in InnateDB. Organism: Homo sapiens.

- APP physically associates with FUBP3 (physical association). protein array, PMID 21832049
- RNF2 (RING1B) physically associates with FUBP3 (physical association). anti bait coimmunoprecipitation, epithelial cell, prostate gland, PMID 24457600
- SUZ12 physically associates with FUBP3 (physical association). anti bait coimmunoprecipitation, epithelial cell, prostate gland, PMID 24457600